Protein: TOB2 (transducer of ERBB2, 2)
Species: Homo sapiens
Database: PhosphoSitePlus regulatory sites
UniProt: Q14106

Modified sites with a known effect (4):
- S153 phosphorylation: QDSSLSNsPSPSFGQ | process: cell growth, inhibited | note: promote mRNA deadenylaion and decay and the ability to suppress proliferation | PMID 22252318
- S155 phosphorylation: SSLSNSPsPSFGQSP | process: cell growth, inhibited | note: promote mRNA deadenylaion and decay and the ability to suppress proliferation | PMID 22252318
- S163 phosphorylation: PSFGQSPsPTFIPRS | process: cell growth, inhibited | note: promote mRNA deadenylaion and decay and the ability to suppress proliferation | PMID 22252318
- S254 phosphorylation: PAPQSQLsPNAKEFV | domain PAM2 | function: molecular association, regulation | process: cell growth, inhibited; RNA stability, inhibited | protein binding: CCR4 (induced); PABP 1 (induced); NOT1 (induced) | PMID 32404348
